Left side:
- pemetrexed [pemetrexed(2−)] (inside): CHEBI:63724; formula C20H19N5O6, charge -2; SMILES Nc1nc(=O)c2c(CCc3ccc(C(=O)N[C@@H](CCC(=O)[O-])C(=O)[O-])cc3)c[nH]c2[nH]1
- H(+) [hydron] (inside): CHEBI:15378; formula H, charge 1; SMILES [H+]
Right side:
- pemetrexed [pemetrexed(2−)] (outside): CHEBI:63724; formula C20H19N5O6, charge -2; SMILES Nc1nc(=O)c2c(CCc3ccc(C(=O)N[C@@H](CCC(=O)[O-])C(=O)[O-])cc3)c[nH]c2[nH]1
- H(+) [hydron] (outside): CHEBI:15378; formula H, charge 1; SMILES [H+]
Reaction SMILES (left to right): NC1=NC(=O)C2=C(NC=C2CCC2=CC=C(C(=O)N[C@@H](CCC(=O)[O-])C(=O)[O-])C=C2)N1.[H+]>>NC1=NC(=O)C2=C(NC=C2CCC2=CC=C(C(=O)N[C@@H](CCC(=O)[O-])C(=O)[O-])C=C2)N1.[H+]
Status: approved, transport across a membrane, chemically balanced.

Enzymes curated in Swiss-Prot (7 proteins, 7 organisms):
- Bos taurus (Bovine): SLC46A1, Proton-coupled folate transporter (Q05B81; by similarity)
- Danio rerio (Zebrafish) (Brachydanio rerio): slc46a1, Proton-coupled folate transporter (Q7ZWG6; by similarity)
- Gallus gallus (Chicken): SLC46A1, Proton-coupled folate transporter (F1NJ67; by similarity)
- Homo sapiens (Human): SLC46A1, Proton-coupled folate transporter (Q96NT5; curator inference; PMID:18524888, PMID:22345511, PMID:25608532, PMID:29326243, PMID:34040256)
- Mus musculus (Mouse): Slc46a1, Proton-coupled folate transporter (Q6PEM8; by similarity)
- Rattus norvegicus (Rat): Slc46a1, Proton-coupled folate transporter (Q5EBA8; by similarity)
- Xenopus laevis (African clawed frog): slc46a1, Proton-coupled folate transporter (Q6DCX5; by similarity)

Literature: PMID:22954694, PMID:34040256

These participants make up RHEA:70171: pemetrexed(in) + H(+)(in) = pemetrexed(out) + H(+)(out)
